Oxidative stress as an intermediary pathway of OSA-associated CV disease
Obstructive Sleep Apnea, Oxidative Stress, and Cardiovascular Disease: Evidence from Human Studies. Hans-Joachim Eisele, et al. Oxid Med Cell Longev. 2015;2015:608438. PMC4475750, Figure 2

Oxidative stress as an intermediary pathway of OSA-associated CV disease. The intermittent hypoxia characteristic of OSA leads to increased oxidative burst of leukocytes via activation of NOX. Excessively produced ROS enhance lipid peroxidation and isoprostane formation. NO bioavailability is reduced by diminished expression of eNOS and its inhibition by ADMA. Finally, antioxidant capacity is impaired in affected patients. ADMA: asymmetric dimethylarginine; eNOS: endothelial nitric oxide synthase; NO: nitric oxide; NOX: NADPH oxidase; ROS: reactive oxygen species; SOD: superoxide dismutase.
